MNXR147895: caldesmon-phosphate phosphohydrolase

Reaction: Caldesmon (MNXM16501) + phosphate (MNXM9) = Caldesmon phosphate (MNXM732434) + H2O (WATER)
Not balanced or not checked.
Compounds:
- Caldesmon (MNXM16501; keggC:C00759)
- phosphate (MNXM9; chebi:43474), HO4P, charge -2, SMILES [H]OP(=O)([O-])[O-]
- Caldesmon phosphate (MNXM732434; keggC:C01022)
- H2O (WATER; mnx:WATER), H2O, charge 0, SMILES [H]O[H]
EC numbers: 3.1.3.55 (caldesmon-phosphatase)

The same reaction in each source database:
- KEGG R02885 (caldesmon-phosphate phosphohydrolase): Caldesmon phosphate + H2O <=> Caldesmon + Orthophosphate
